Organism: Bos taurus

Reactions
PE-NMe(20:0/22:1(13Z)) + S-Adenosylmethionine => PE-NMe2(20:0/22:1(13Z)) + S-Adenosylhomocysteine
S-Adenosylmethionine + PE-NMe2(20:0/22:1(13Z)) => S-Adenosylhomocysteine + PC(20:0/22:1(13Z))
S-Adenosylmethionine + PE(20:1(11Z)/20:1(11Z)) => S-Adenosylhomocysteine + PE-NMe(20:1(11Z)/20:1(11Z))
PE-NMe(20:1(11Z)/20:1(11Z)) + S-Adenosylmethionine => PE-NMe2(20:1(11Z)/20:1(11Z)) + S-Adenosylhomocysteine
S-Adenosylmethionine + PE-NMe2(20:1(11Z)/20:1(11Z)) => S-Adenosylhomocysteine + PC(20:1(11Z)/20:1(11Z))
S-Adenosylmethionine + PE(20:1(11Z)/22:0) => S-Adenosylhomocysteine + PE-NMe(20:1(11Z)/22:0)
PE-NMe(20:1(11Z)/22:0) + S-Adenosylmethionine => PE-NMe2(20:1(11Z)/22:0) + S-Adenosylhomocysteine
S-Adenosylmethionine + PE-NMe2(20:1(11Z)/22:0) => S-Adenosylhomocysteine + PC(20:1(11Z)/22:0)
S-Adenosylmethionine + PE(20:1(11Z)/22:1(13Z)) => S-Adenosylhomocysteine + PE-NMe(20:1(11Z)/22:1(13Z))
PE-NMe(20:1(11Z)/22:1(13Z)) + S-Adenosylmethionine => PE-NMe2(20:1(11Z)/22:1(13Z)) + S-Adenosylhomocysteine
S-Adenosylmethionine + PE-NMe2(20:1(11Z)/22:1(13Z)) => S-Adenosylhomocysteine + PC(20:1(11Z)/22:1(13Z))
S-Adenosylmethionine + PE(22:0/22:0) => S-Adenosylhomocysteine + PE-NMe(22:0/22:0)
PE-NMe(22:0/22:0) + S-Adenosylmethionine => PE-NMe2(22:0/22:0) + S-Adenosylhomocysteine
S-Adenosylmethionine + PE-NMe2(22:0/22:0) => S-Adenosylhomocysteine + PC(22:0/22:0)
S-Adenosylmethionine + PE(22:0/22:1(13Z)) => S-Adenosylhomocysteine + PE-NMe(22:0/22:1(13Z))
PE-NMe(22:0/22:1(13Z)) + S-Adenosylmethionine => PE-NMe2(22:0/22:1(13Z)) + S-Adenosylhomocysteine
S-Adenosylmethionine + PE-NMe2(22:0/22:1(13Z)) => S-Adenosylhomocysteine + PC(22:0/22:1(13Z))
S-Adenosylmethionine + PE(22:1(13Z)/22:1(13Z)) => S-Adenosylhomocysteine + PE-NMe(22:1(13Z)/22:1(13Z))
PE-NMe(22:1(13Z)/22:1(13Z)) + S-Adenosylmethionine => PE-NMe2(22:1(13Z)/22:1(13Z)) + S-Adenosylhomocysteine
S-Adenosylmethionine + PE-NMe2(22:1(13Z)/22:1(13Z)) => S-Adenosylhomocysteine + PC(22:1(13Z)/22:1(13Z))
PE(16:0/16:0) => PC(16:0/16:0)
S-Adenosylmethionine + Phosphatidyl-N-dimethylethanolamine => S-Adenosylhomocysteine + Phosphatidylcholine
S-Adenosylmethionine + an L-1-Phosphatidylethanolamine => S-Adenosylhomocysteine + Phosphatidyl-N-methylethanolamine

Pathways
Betaine Metabolism (SMP0087182); Phosphatidylcholine Biosynthesis (SMP0072037); Phosphatidylcholine Biosynthesis PC(14:0/14:0) (SMP0080430); Phosphatidylcholine Biosynthesis PC(14:0/14:1(9Z)) (SMP0080431); Phosphatidylcholine Biosynthesis PC(14:0/15:0) (SMP0080432); Phosphatidylcholine Biosynthesis PC(14:0/16:0) (SMP0080433); Phosphatidylcholine Biosynthesis PC(14:0/16:1(9Z)) (SMP0080434); Phosphatidylcholine Biosynthesis PC(14:0/18:0) (SMP0080435); Phosphatidylcholine Biosynthesis PC(14:0/18:1(11Z)) (SMP0080436); Phosphatidylcholine Biosynthesis PC(14:0/18:1(9Z)) (SMP0080437); Phosphatidylcholine Biosynthesis PC(14:0/18:2(9Z,12Z)) (SMP0080438); Phosphatidylcholine Biosynthesis PC(14:0/18:3(6Z,9Z,12Z)) (SMP0080439); Phosphatidylcholine Biosynthesis PC(14:0/18:3(9Z,12Z,15Z)) (SMP0080440); Phosphatidylcholine Biosynthesis PC(14:0/18:4(6Z,9Z,12Z,15Z)) (SMP0080441); Phosphatidylcholine Biosynthesis PC(14:0/20:0) (SMP0080442); Phosphatidylcholine Biosynthesis PC(14:0/20:1(11Z)) (SMP0080443); Phosphatidylcholine Biosynthesis PC(14:0/20:2(11Z,14Z)) (SMP0080444); Phosphatidylcholine Biosynthesis PC(14:0/20:3(5Z,8Z,11Z)) (SMP0080445); Phosphatidylcholine Biosynthesis PC(14:0/20:3(8Z,11Z,14Z)) (SMP0080446); Phosphatidylcholine Biosynthesis PC(14:0/20:4(5Z,8Z,11Z,14Z)) (SMP0080447); Phosphatidylcholine Biosynthesis PC(14:0/20:4(8Z,11Z,14Z,17Z)) (SMP0080448); Phosphatidylcholine Biosynthesis PC(14:0/20:5(5Z,8Z,11Z,14Z,17Z)) (SMP0080449); Phosphatidylcholine Biosynthesis PC(14:0/22:0) (SMP0080450); Phosphatidylcholine Biosynthesis PC(14:0/22:1(13Z)) (SMP0080451); Phosphatidylcholine Biosynthesis PC(14:0/22:2(13Z,16Z)) (SMP0080452); Phosphatidylcholine Biosynthesis PC(14:0/22:4(7Z,10Z,13Z,16Z)) (SMP0080453); Phosphatidylcholine Biosynthesis PC(14:0/22:5(4Z,7Z,10Z,13Z,16Z)) (SMP0080454); Phosphatidylcholine Biosynthesis PC(14:0/22:5(7Z,10Z,13Z,16Z,19Z)) (SMP0080455); Phosphatidylcholine Biosynthesis PC(14:0/22:6(4Z,7Z,10Z,13Z,16Z,19Z)) (SMP0080456); Phosphatidylcholine Biosynthesis PC(14:0/24:0) (SMP0080457); Phosphatidylcholine Biosynthesis PC(14:0/24:1(15Z)) (SMP0080458); Phosphatidylcholine Biosynthesis PC(14:1(9Z)/14:1(9Z)) (SMP0080459); Phosphatidylcholine Biosynthesis PC(14:1(9Z)/15:0) (SMP0080460); Phosphatidylcholine Biosynthesis PC(14:1(9Z)/16:0) (SMP0080461); Phosphatidylcholine Biosynthesis PC(14:1(9Z)/16:1(9Z)) (SMP0080462); Phosphatidylcholine Biosynthesis PC(14:1(9Z)/18:0) (SMP0080463); Phosphatidylcholine Biosynthesis PC(14:1(9Z)/18:1(11Z)) (SMP0080464); Phosphatidylcholine Biosynthesis PC(14:1(9Z)/18:1(9Z)) (SMP0080465); Phosphatidylcholine Biosynthesis PC(14:1(9Z)/18:2(9Z,12Z)) (SMP0080466); Phosphatidylcholine Biosynthesis PC(14:1(9Z)/18:3(6Z,9Z,12Z)) (SMP0080467); Phosphatidylcholine Biosynthesis PC(14:1(9Z)/18:3(9Z,12Z,15Z)) (SMP0080468); Phosphatidylcholine Biosynthesis PC(14:1(9Z)/18:4(6Z,9Z,12Z,15Z)) (SMP0080469); Phosphatidylcholine Biosynthesis PC(14:1(9Z)/20:0) (SMP0080470); Phosphatidylcholine Biosynthesis PC(14:1(9Z)/20:1(11Z)) (SMP0080471); Phosphatidylcholine Biosynthesis PC(14:1(9Z)/20:2(11Z,14Z)) (SMP0080472); Phosphatidylcholine Biosynthesis PC(14:1(9Z)/20:3(5Z,8Z,11Z)) (SMP0080473); Phosphatidylcholine Biosynthesis PC(14:1(9Z)/20:3(8Z,11Z,14Z)) (SMP0080474); Phosphatidylcholine Biosynthesis PC(14:1(9Z)/20:4(5Z,8Z,11Z,14Z)) (SMP0080475); Phosphatidylcholine Biosynthesis PC(14:1(9Z)/20:4(8Z,11Z,14Z,17Z)) (SMP0080476); Phosphatidylcholine Biosynthesis PC(14:1(9Z)/20:5(5Z,8Z,11Z,14Z,17Z)) (SMP0080477); Phosphatidylcholine Biosynthesis PC(14:1(9Z)/22:0) (SMP0080478); Phosphatidylcholine Biosynthesis PC(14:1(9Z)/22:1(13Z)) (SMP0080479); Phosphatidylcholine Biosynthesis PC(14:1(9Z)/22:2(13Z,16Z)) (SMP0080480); Phosphatidylcholine Biosynthesis PC(14:1(9Z)/22:4(7Z,10Z,13Z,16Z)) (SMP0080481); Phosphatidylcholine Biosynthesis PC(14:1(9Z)/22:5(4Z,7Z,10Z,13Z,16Z)) (SMP0080482); Phosphatidylcholine Biosynthesis PC(14:1(9Z)/22:5(7Z,10Z,13Z,16Z,19Z)) (SMP0080483); Phosphatidylcholine Biosynthesis PC(14:1(9Z)/22:6(4Z,7Z,10Z,13Z,16Z,19Z)) (SMP0080484); Phosphatidylcholine Biosynthesis PC(14:1(9Z)/24:0) (SMP0080485); Phosphatidylcholine Biosynthesis PC(14:1(9Z)/24:1(15Z)) (SMP0080486); Phosphatidylcholine Biosynthesis PC(15:0/15:0) (SMP0080487); Phosphatidylcholine Biosynthesis PC(15:0/16:0) (SMP0080488); Phosphatidylcholine Biosynthesis PC(15:0/16:1(9Z)) (SMP0080489); Phosphatidylcholine Biosynthesis PC(15:0/18:0) (SMP0080490); Phosphatidylcholine Biosynthesis PC(15:0/18:1(11Z)) (SMP0080491); Phosphatidylcholine Biosynthesis PC(15:0/18:1(9Z)) (SMP0080492); Phosphatidylcholine Biosynthesis PC(15:0/18:2(9Z,12Z)) (SMP0080493); Phosphatidylcholine Biosynthesis PC(15:0/18:3(6Z,9Z,12Z)) (SMP0080494); Phosphatidylcholine Biosynthesis PC(15:0/18:3(9Z,12Z,15Z)) (SMP0080495); Phosphatidylcholine Biosynthesis PC(15:0/18:4(6Z,9Z,12Z,15Z)) (SMP0080496); Phosphatidylcholine Biosynthesis PC(15:0/20:0) (SMP0080497); Phosphatidylcholine Biosynthesis PC(15:0/20:1(11Z)) (SMP0080498); Phosphatidylcholine Biosynthesis PC(15:0/20:2(11Z,14Z)) (SMP0080499); Phosphatidylcholine Biosynthesis PC(15:0/20:3(5Z,8Z,11Z)) (SMP0080500); Phosphatidylcholine Biosynthesis PC(15:0/20:3(8Z,11Z,14Z)) (SMP0080501); Phosphatidylcholine Biosynthesis PC(15:0/20:4(5Z,8Z,11Z,14Z)) (SMP0080502); Phosphatidylcholine Biosynthesis PC(15:0/20:4(8Z,11Z,14Z,17Z)) (SMP0080503); Phosphatidylcholine Biosynthesis PC(15:0/20:5(5Z,8Z,11Z,14Z,17Z)) (SMP0080504); Phosphatidylcholine Biosynthesis PC(15:0/22:0) (SMP0080505); Phosphatidylcholine Biosynthesis PC(15:0/22:1(13Z)) (SMP0080506); Phosphatidylcholine Biosynthesis PC(15:0/22:2(13Z,16Z)) (SMP0080507); Phosphatidylcholine Biosynthesis PC(15:0/22:4(7Z,10Z,13Z,16Z)) (SMP0080508); Phosphatidylcholine Biosynthesis PC(15:0/22:5(4Z,7Z,10Z,13Z,16Z)) (SMP0080509); Phosphatidylcholine Biosynthesis PC(15:0/22:5(7Z,10Z,13Z,16Z,19Z)) (SMP0080510); Phosphatidylcholine Biosynthesis PC(15:0/22:6(4Z,7Z,10Z,13Z,16Z,19Z)) (SMP0080511); Phosphatidylcholine Biosynthesis PC(15:0/24:0) (SMP0080512); Phosphatidylcholine Biosynthesis PC(15:0/24:1(15Z)) (SMP0080513); Phosphatidylcholine Biosynthesis PC(16:0/16:0) (SMP0080514); Phosphatidylcholine Biosynthesis PC(16:0/16:1(9Z)) (SMP0080515); Phosphatidylcholine Biosynthesis PC(16:0/18:0) (SMP0080516); Phosphatidylcholine Biosynthesis PC(16:0/18:1(11Z)) (SMP0080517); Phosphatidylcholine Biosynthesis PC(16:0/18:1(9Z)) (SMP0080518); Phosphatidylcholine Biosynthesis PC(16:0/18:2(9Z,12Z)) (SMP0080519); Phosphatidylcholine Biosynthesis PC(16:0/18:3(6Z,9Z,12Z)) (SMP0080520); Phosphatidylcholine Biosynthesis PC(16:0/18:3(9Z,12Z,15Z)) (SMP0080521); Phosphatidylcholine Biosynthesis PC(16:0/18:4(6Z,9Z,12Z,15Z)) (SMP0080522); Phosphatidylcholine Biosynthesis PC(16:0/20:0) (SMP0080523); Phosphatidylcholine Biosynthesis PC(16:0/20:1(11Z)) (SMP0080524); Phosphatidylcholine Biosynthesis PC(16:0/20:2(11Z,14Z)) (SMP0080525); Phosphatidylcholine Biosynthesis PC(16:0/20:3(5Z,8Z,11Z)) (SMP0080526); Phosphatidylcholine Biosynthesis PC(16:0/20:3(8Z,11Z,14Z)) (SMP0080527); Phosphatidylcholine Biosynthesis PC(16:0/20:4(5Z,8Z,11Z,14Z)) (SMP0080528); Phosphatidylcholine Biosynthesis PC(16:0/20:4(8Z,11Z,14Z,17Z)) (SMP0080529); Phosphatidylcholine Biosynthesis PC(16:0/20:5(5Z,8Z,11Z,14Z,17Z)) (SMP0080530); Phosphatidylcholine Biosynthesis PC(16:0/22:0) (SMP0080531); Phosphatidylcholine Biosynthesis PC(16:0/22:1(13Z)) (SMP0080532); Phosphatidylcholine Biosynthesis PC(16:0/22:2(13Z,16Z)) (SMP0080533); Phosphatidylcholine Biosynthesis PC(16:0/22:4(7Z,10Z,13Z,16Z)) (SMP0080534); Phosphatidylcholine Biosynthesis PC(16:0/22:5(4Z,7Z,10Z,13Z,16Z)) (SMP0080535); Phosphatidylcholine Biosynthesis PC(16:0/22:5(7Z,10Z,13Z,16Z,19Z)) (SMP0080536); Phosphatidylcholine Biosynthesis PC(16:0/22:6(4Z,7Z,10Z,13Z,16Z,19Z)) (SMP0080537); Phosphatidylcholine Biosynthesis PC(16:0/24:0) (SMP0080538); Phosphatidylcholine Biosynthesis PC(16:0/24:1(15Z)) (SMP0080539); Phosphatidylcholine Biosynthesis PC(16:1(9Z)/16:1(9Z)) (SMP0080540); Phosphatidylcholine Biosynthesis PC(16:1(9Z)/18:0) (SMP0080541); Phosphatidylcholine Biosynthesis PC(16:1(9Z)/18:1(11Z)) (SMP0080542); Phosphatidylcholine Biosynthesis PC(16:1(9Z)/18:1(9Z)) (SMP0080543); Phosphatidylcholine Biosynthesis PC(16:1(9Z)/18:2(9Z,12Z)) (SMP0080544); Phosphatidylcholine Biosynthesis PC(16:1(9Z)/18:3(6Z,9Z,12Z)) (SMP0080545); Phosphatidylcholine Biosynthesis PC(16:1(9Z)/18:3(9Z,12Z,15Z)) (SMP0080546); Phosphatidylcholine Biosynthesis PC(16:1(9Z)/18:4(6Z,9Z,12Z,15Z)) (SMP0080547); Phosphatidylcholine Biosynthesis PC(16:1(9Z)/20:0) (SMP0080548); Phosphatidylcholine Biosynthesis PC(16:1(9Z)/20:1(11Z)) (SMP0080549); Phosphatidylcholine Biosynthesis PC(16:1(9Z)/20:2(11Z,14Z)) (SMP0080550); Phosphatidylcholine Biosynthesis PC(16:1(9Z)/20:3(5Z,8Z,11Z)) (SMP0080551); Phosphatidylcholine Biosynthesis PC(16:1(9Z)/20:3(8Z,11Z,14Z)) (SMP0080552); Phosphatidylcholine Biosynthesis PC(16:1(9Z)/20:4(5Z,8Z,11Z,14Z)) (SMP0080553); Phosphatidylcholine Biosynthesis PC(16:1(9Z)/20:4(8Z,11Z,14Z,17Z)) (SMP0080554); Phosphatidylcholine Biosynthesis PC(16:1(9Z)/20:5(5Z,8Z,11Z,14Z,17Z)) (SMP0080555); Phosphatidylcholine Biosynthesis PC(16:1(9Z)/22:0) (SMP0080556); Phosphatidylcholine Biosynthesis PC(16:1(9Z)/22:1(13Z)) (SMP0080557); Phosphatidylcholine Biosynthesis PC(16:1(9Z)/22:2(13Z,16Z)) (SMP0080558); Phosphatidylcholine Biosynthesis PC(16:1(9Z)/22:4(7Z,10Z,13Z,16Z)) (SMP0080559); Phosphatidylcholine Biosynthesis PC(16:1(9Z)/22:5(4Z,7Z,10Z,13Z,16Z)) (SMP0080560); Phosphatidylcholine Biosynthesis PC(16:1(9Z)/22:5(7Z,10Z,13Z,16Z,19Z)) (SMP0080561); Phosphatidylcholine Biosynthesis PC(16:1(9Z)/22:6(4Z,7Z,10Z,13Z,16Z,19Z)) (SMP0080562); Phosphatidylcholine Biosynthesis PC(16:1(9Z)/24:0) (SMP0080563); Phosphatidylcholine Biosynthesis PC(16:1(9Z)/24:1(15Z)) (SMP0080564); Phosphatidylcholine Biosynthesis PC(18:0/18:0) (SMP0080565); Phosphatidylcholine Biosynthesis PC(18:0/18:1(11Z)) (SMP0080566); Phosphatidylcholine Biosynthesis PC(18:0/18:1(9Z)) (SMP0080567); Phosphatidylcholine Biosynthesis PC(18:0/18:2(9Z,12Z)) (SMP0080568); Phosphatidylcholine Biosynthesis PC(18:0/18:3(6Z,9Z,12Z)) (SMP0080569); Phosphatidylcholine Biosynthesis PC(18:0/18:3(9Z,12Z,15Z)) (SMP0080570); Phosphatidylcholine Biosynthesis PC(18:0/18:4(6Z,9Z,12Z,15Z)) (SMP0080571); Phosphatidylcholine Biosynthesis PC(18:0/20:0) (SMP0080572); Phosphatidylcholine Biosynthesis PC(18:0/20:1(11Z)) (SMP0080573); Phosphatidylcholine Biosynthesis PC(18:0/20:2(11Z,14Z)) (SMP0080574); Phosphatidylcholine Biosynthesis PC(18:0/20:3(5Z,8Z,11Z)) (SMP0080575); Phosphatidylcholine Biosynthesis PC(18:0/20:3(8Z,11Z,14Z)) (SMP0080576); Phosphatidylcholine Biosynthesis PC(18:0/20:4(5Z,8Z,11Z,14Z)) (SMP0080577); Phosphatidylcholine Biosynthesis PC(18:0/20:4(8Z,11Z,14Z,17Z)) (SMP0080578); Phosphatidylcholine Biosynthesis PC(18:0/20:5(5Z,8Z,11Z,14Z,17Z)) (SMP0080579); Phosphatidylcholine Biosynthesis PC(18:0/22:0) (SMP0080580); Phosphatidylcholine Biosynthesis PC(18:0/22:1(13Z)) (SMP0080581); Phosphatidylcholine Biosynthesis PC(18:0/22:2(13Z,16Z)) (SMP0080582); Phosphatidylcholine Biosynthesis PC(18:0/22:4(7Z,10Z,13Z,16Z)) (SMP0080583); Phosphatidylcholine Biosynthesis PC(18:0/22:5(4Z,7Z,10Z,13Z,16Z)) (SMP0080584); Phosphatidylcholine Biosynthesis PC(18:0/22:5(7Z,10Z,13Z,16Z,19Z)) (SMP0080585); Phosphatidylcholine Biosynthesis PC(18:0/22:6(4Z,7Z,10Z,13Z,16Z,19Z)) (SMP0080586); Phosphatidylcholine Biosynthesis PC(18:0/24:0) (SMP0080587); Phosphatidylcholine Biosynthesis PC(18:0/24:1(15Z)) (SMP0080588); Phosphatidylcholine Biosynthesis PC(18:1(11Z)/18:1(11Z)) (SMP0080589); Phosphatidylcholine Biosynthesis PC(18:1(11Z)/18:1(9Z)) (SMP0080590); Phosphatidylcholine Biosynthesis PC(18:1(11Z)/18:2(9Z,12Z)) (SMP0080591); Phosphatidylcholine Biosynthesis PC(18:1(11Z)/18:3(6Z,9Z,12Z)) (SMP0080592); Phosphatidylcholine Biosynthesis PC(18:1(11Z)/18:3(9Z,12Z,15Z)) (SMP0080593); Phosphatidylcholine Biosynthesis PC(18:1(11Z)/18:4(6Z,9Z,12Z,15Z)) (SMP0080594); Phosphatidylcholine Biosynthesis PC(18:1(11Z)/20:0) (SMP0080595); Phosphatidylcholine Biosynthesis PC(18:1(11Z)/20:1(11Z)) (SMP0080596); Phosphatidylcholine Biosynthesis PC(18:1(11Z)/20:2(11Z,14Z)) (SMP0080597); Phosphatidylcholine Biosynthesis PC(18:1(11Z)/20:3(5Z,8Z,11Z)) (SMP0080598); Phosphatidylcholine Biosynthesis PC(18:1(11Z)/20:3(8Z,11Z,14Z)) (SMP0080599); Phosphatidylcholine Biosynthesis PC(18:1(11Z)/20:4(5Z,8Z,11Z,14Z)) (SMP0080600); Phosphatidylcholine Biosynthesis PC(18:1(11Z)/20:4(8Z,11Z,14Z,17Z)) (SMP0080601); Phosphatidylcholine Biosynthesis PC(18:1(11Z)/20:5(5Z,8Z,11Z,14Z,17Z)) (SMP0080602); Phosphatidylcholine Biosynthesis PC(18:1(11Z)/22:0) (SMP0080603); Phosphatidylcholine Biosynthesis PC(18:1(11Z)/22:1(13Z)) (SMP0080604); Phosphatidylcholine Biosynthesis PC(18:1(11Z)/22:2(13Z,16Z)) (SMP0080605); Phosphatidylcholine Biosynthesis PC(18:1(11Z)/22:4(7Z,10Z,13Z,16Z)) (SMP0080606); Phosphatidylcholine Biosynthesis PC(18:1(11Z)/22:5(4Z,7Z,10Z,13Z,16Z)) (SMP0080607); Phosphatidylcholine Biosynthesis PC(18:1(11Z)/22:5(7Z,10Z,13Z,16Z,19Z)) (SMP0080608); Phosphatidylcholine Biosynthesis PC(18:1(11Z)/22:6(4Z,7Z,10Z,13Z,16Z,19Z)) (SMP0080609); Phosphatidylcholine Biosynthesis PC(18:1(11Z)/24:0) (SMP0080610); Phosphatidylcholine Biosynthesis PC(18:1(11Z)/24:1(15Z)) (SMP0080611); Phosphatidylcholine Biosynthesis PC(18:1(9Z)/18:1(9Z)) (SMP0080612); Phosphatidylcholine Biosynthesis PC(18:1(9Z)/18:2(9Z,12Z)) (SMP0080613); Phosphatidylcholine Biosynthesis PC(18:1(9Z)/18:3(6Z,9Z,12Z)) (SMP0080614); Phosphatidylcholine Biosynthesis PC(18:1(9Z)/18:3(9Z,12Z,15Z)) (SMP0080615); Phosphatidylcholine Biosynthesis PC(18:1(9Z)/18:4(6Z,9Z,12Z,15Z)) (SMP0080616); Phosphatidylcholine Biosynthesis PC(18:1(9Z)/20:0) (SMP0080617); Phosphatidylcholine Biosynthesis PC(18:1(9Z)/20:1(11Z)) (SMP0080618); Phosphatidylcholine Biosynthesis PC(18:1(9Z)/20:2(11Z,14Z)) (SMP0080619); Phosphatidylcholine Biosynthesis PC(18:1(9Z)/20:3(5Z,8Z,11Z)) (SMP0080620); Phosphatidylcholine Biosynthesis PC(18:1(9Z)/20:3(8Z,11Z,14Z)) (SMP0080621); Phosphatidylcholine Biosynthesis PC(18:1(9Z)/20:4(5Z,8Z,11Z,14Z)) (SMP0080622); Phosphatidylcholine Biosynthesis PC(18:1(9Z)/20:4(8Z,11Z,14Z,17Z)) (SMP0080623); Phosphatidylcholine Biosynthesis PC(18:1(9Z)/20:5(5Z,8Z,11Z,14Z,17Z)) (SMP0080624); Phosphatidylcholine Biosynthesis PC(18:1(9Z)/22:0) (SMP0080625); Phosphatidylcholine Biosynthesis PC(18:1(9Z)/22:1(13Z)) (SMP0080626); Phosphatidylcholine Biosynthesis PC(18:1(9Z)/22:2(13Z,16Z)) (SMP0080627); Phosphatidylcholine Biosynthesis PC(18:1(9Z)/22:4(7Z,10Z,13Z,16Z)) (SMP0080628); Phosphatidylcholine Biosynthesis PC(18:1(9Z)/22:5(4Z,7Z,10Z,13Z,16Z)) (SMP0080629); Phosphatidylcholine Biosynthesis PC(18:1(9Z)/22:5(7Z,10Z,13Z,16Z,19Z)) (SMP0080630); Phosphatidylcholine Biosynthesis PC(18:1(9Z)/22:6(4Z,7Z,10Z,13Z,16Z,19Z)) (SMP0080631); Phosphatidylcholine Biosynthesis PC(18:1(9Z)/24:0) (SMP0080632); Phosphatidylcholine Biosynthesis PC(18:1(9Z)/24:1(15Z)) (SMP0080633); Phosphatidylcholine Biosynthesis PC(18:2(9Z,12Z)/18:2(9Z,12Z)) (SMP0080634); Phosphatidylcholine Biosynthesis PC(18:2(9Z,12Z)/18:3(6Z,9Z,12Z)) (SMP0080635); Phosphatidylcholine Biosynthesis PC(18:2(9Z,12Z)/18:3(9Z,12Z,15Z)) (SMP0080636); Phosphatidylcholine Biosynthesis PC(18:2(9Z,12Z)/18:4(6Z,9Z,12Z,15Z)) (SMP0080637); Phosphatidylcholine Biosynthesis PC(18:2(9Z,12Z)/20:0) (SMP0080638); Phosphatidylcholine Biosynthesis PC(18:2(9Z,12Z)/20:1(11Z)) (SMP0080639); Phosphatidylcholine Biosynthesis PC(18:2(9Z,12Z)/20:2(11Z,14Z)) (SMP0080640); Phosphatidylcholine Biosynthesis PC(18:2(9Z,12Z)/20:3(5Z,8Z,11Z)) (SMP0080641); Phosphatidylcholine Biosynthesis PC(18:2(9Z,12Z)/20:3(8Z,11Z,14Z)) (SMP0080642); Phosphatidylcholine Biosynthesis PC(18:2(9Z,12Z)/20:4(5Z,8Z,11Z,14Z)) (SMP0080643); Phosphatidylcholine Biosynthesis PC(18:2(9Z,12Z)/20:4(8Z,11Z,14Z,17Z)) (SMP0080644); Phosphatidylcholine Biosynthesis PC(18:2(9Z,12Z)/20:5(5Z,8Z,11Z,14Z,17Z)) (SMP0080645); Phosphatidylcholine Biosynthesis PC(18:2(9Z,12Z)/22:0) (SMP0080646); Phosphatidylcholine Biosynthesis PC(18:2(9Z,12Z)/22:1(13Z)) (SMP0080647); Phosphatidylcholine Biosynthesis PC(18:2(9Z,12Z)/22:2(13Z,16Z)) (SMP0080648); Phosphatidylcholine Biosynthesis PC(18:2(9Z,12Z)/22:4(7Z,10Z,13Z,16Z)) (SMP0080649); Phosphatidylcholine Biosynthesis PC(18:2(9Z,12Z)/22:5(4Z,7Z,10Z,13Z,16Z)) (SMP0080650); Phosphatidylcholine Biosynthesis PC(18:2(9Z,12Z)/22:5(7Z,10Z,13Z,16Z,19Z)) (SMP0080651); Phosphatidylcholine Biosynthesis PC(18:2(9Z,12Z)/22:6(4Z,7Z,10Z,13Z,16Z,19Z)) (SMP0080652); Phosphatidylcholine Biosynthesis PC(18:2(9Z,12Z)/24:0) (SMP0080653); Phosphatidylcholine Biosynthesis PC(18:2(9Z,12Z)/24:1(15Z)) (SMP0080654); Phosphatidylcholine Biosynthesis PC(18:3(6Z,9Z,12Z)/18:3(6Z,9Z,12Z)) (SMP0080655); Phosphatidylcholine Biosynthesis PC(18:3(6Z,9Z,12Z)/18:3(9Z,12Z,15Z)) (SMP0080656); Phosphatidylcholine Biosynthesis PC(18:3(6Z,9Z,12Z)/18:4(6Z,9Z,12Z,15Z)) (SMP0080657); Phosphatidylcholine Biosynthesis PC(18:3(6Z,9Z,12Z)/20:0) (SMP0080658); Phosphatidylcholine Biosynthesis PC(18:3(6Z,9Z,12Z)/20:1(11Z)) (SMP0080659); Phosphatidylcholine Biosynthesis PC(18:3(6Z,9Z,12Z)/20:2(11Z,14Z)) (SMP0080660); Phosphatidylcholine Biosynthesis PC(18:3(6Z,9Z,12Z)/20:3(5Z,8Z,11Z)) (SMP0080661); Phosphatidylcholine Biosynthesis PC(18:3(6Z,9Z,12Z)/20:3(8Z,11Z,14Z)) (SMP0080662); Phosphatidylcholine Biosynthesis PC(18:3(6Z,9Z,12Z)/20:4(5Z,8Z,11Z,14Z)) (SMP0080663); Phosphatidylcholine Biosynthesis PC(18:3(6Z,9Z,12Z)/20:4(8Z,11Z,14Z,17Z)) (SMP0080664); Phosphatidylcholine Biosynthesis PC(18:3(6Z,9Z,12Z)/20:5(5Z,8Z,11Z,14Z,17Z)) (SMP0080665); Phosphatidylcholine Biosynthesis PC(18:3(6Z,9Z,12Z)/22:0) (SMP0080666); Phosphatidylcholine Biosynthesis PC(18:3(6Z,9Z,12Z)/22:1(13Z)) (SMP0080667)

Protein: Phosphatidylethanolamine N-methyltransferase (gene PEMT, UniProt Q7YRH6, BMDBP00420) (part 2 of 3)